Aliphatic-Sulfonates (cpd28694) in ModelSEED biochemistry

Formed in:
- H2O [inside] + ATP [inside] + Aliphatic-Sulfonates [outside] => ADP [inside] + Phosphate [inside] + H+ [inside] + Aliphatic-Sulfonates [inside] (rxn27637)